MNXR184576: C52-alpha-meroacyl-[acp] synthetase

Reaction: a C52-alpha-meroacyl-[acp] (MNXM11011) + ATP (MNXM3) + H2O (WATER) = C52-alpha-meroacyl-adenylate (MNXM11195) + diphosphate (MNXM11) + ACP (MNXM740696)
Not balanced or not checked.

The same reaction in each source database:
- ModelSEED rxn42380 (C52-alpha-meroacyl-[acp] synthetase): H2O + ATP + a C52-alpha-meroacyl-[acp] = PPi + ACP + CPD1G-124
